MNXR186484: cerebroside-sulfatase

Reaction: sulfate + Cerebrosides = Sulfatide + H2O
Not balanced or not checked.
EC numbers: 3.1.6.8 (cerebroside-sulfatase)

The same reaction in each source database:
- ModelSEED rxn45755: H2O + Sulfatide = Sulfate + H+ + Cerebrosides
